Nucleotide Salvage Pathway in Escherichia coli O157:H7 str. EC4115
Subsystem of iECH74115_1262, a genome-scale metabolic model of Escherichia coli O157:H7 str. EC4115. It holds 140 reactions and 77 genes.

- 2',3'-Cyclic UMP + H2O => 3 UMP + H+ in the periplasm. 2',3'-cyclic-nucleotide phosphodiesterase (UMP) (periplasm) (EC 3.1.4.16), encoded by cpdB.
- 3 UMP + H2O => Phosphate + Uridine in the periplasm. 3'-nucleotidase (UMP) (periplasm) (EC 3.1.3.6), encoded by cpdB.
- 2',3'-Cyclic CMP + H2O => 3 CMP + H+ in the periplasm. 2',3'-cyclic-nucleotide phosphodiesterase (CMP) (periplasm) (EC 3.1.4.16), encoded by cpdB.
- 3 CMP + H2O => Cytidine + Phosphate in the periplasm. 3'-nucleotidase (CMP) (periplasm) (EC 3.1.3.6), encoded by cpdB.
- 2',3'-Cyclic AMP + H2O => 3 AMP + H+ in the periplasm. 2',3'-cyclic-nucleotide phosphodiesterase (AMP) (periplasm) (EC 3.1.4.16), encoded by cpdB.
- 3 AMP + H2O => Adenosine + Phosphate in the periplasm. 3'-nucleotidase (AMP) (periplasm) (EC 3.1.3.6), encoded by cpdB.
- 2',3'-Cyclic GMP + H2O => Guanosine 3 phosphate + H+ in the periplasm. 2',3'-cyclic-nucleotide phosphodiesterase (GMP) (periplasm) (EC 3.1.4.16), encoded by cpdB.
- Guanosine 3 phosphate + H2O => Guanosine + Phosphate in the periplasm. 3'-nucleotidase (GMP) (periplasm) (EC 3.1.3.6), encoded by cpdB.
- AMP + ATP <=> 2 ADP in the cytosol. Adenylate kinase (EC 2.7.4.3), encoded by adk.
- AMP + GTP <=> ADP + GDP in the cytosol. Adentylate kinase (GTP) (EC 2.7.4.10, 2.7.4.4), encoded by adk.
- ATP => CAMP + Diphosphate in the cytosol. Adenylate cyclase (EC 4.6.1.1), encoded by cyaA.
- CAMP + H2O => AMP + H+ in the cytosol. 3',5'-cyclic-nucleotide phosphodiesterase (EC 3.1.4.53, 3.1.4.17), encoded by dosP.
- ADPribose + H2O => AMP + 2 H+ + Alpha-D-Ribose 5-phosphate in the cytosol. ADPribose diphosphatase (EC 3.6.1.13), encoded by nudE or ECH74115_4348.
- AMP + H2O => Adenine + Alpha-D-Ribose 5-phosphate in the cytosol. AMP nucleosidase (EC 3.2.2.4), encoded by amn.
- Adenine + 5-Phospho-alpha-D-ribose 1-diphosphate => AMP + Diphosphate in the cytosol. Adenine phosphoribosyltransferase (EC 2.4.2.8, 2.4.2.7), encoded by apt.
- Adenine + H2O + H+ => Hypoxanthine + Ammonium in the cytosol. Adenine deaminase (EC 3.5.4.2), encoded by ade.
- H2O + Hypoxanthine + NAD+ => H+ + NADH + Xanthine in the cytosol. Hypoxanthine dehydrogenase (EC 1.17.1.4), encoded by xdhA and xdhB and xdhC.
- H2O + NAD+ + Xanthine => H+ + NADH + Urate in the cytosol. Xanthine dehydrogenase (EC 1.17.1.4), encoded by xdhA and xdhB and xdhC.
- 5-Phospho-alpha-D-ribose 1-diphosphate + Xanthine => Diphosphate + Xanthosine 5'-phosphate in the cytosol. Xanthine phosphoribosyltransferase (EC 2.4.2.8, 2.4.2.22), encoded by gpt.
- H2O + Xanthosine 5'-phosphate => Phosphate + Xanthosine in the cytosol. 5'-nucleotidase (XMP) (EC 3.1.3.5), encoded by surE.
- H2O + Xanthosine => D-Ribose + Xanthine in the cytosol. Xanthosine hydrolase (EC 3.2.2.1), encoded by rihC.
- Phosphate + Xanthosine <=> Alpha-D-Ribose 1-phosphate + Xanthine in the cytosol. Purine-nucleoside phosphorylase (Xanthosine) (EC 2.4.2.1, 2.4.2.-), encoded by xapA.
- Phosphate + Uridine <=> Alpha-D-Ribose 1-phosphate + Uracil in the cytosol. Pyrimidine-nucleoside phosphorylase (uracil) (EC 2.4.2.3, 2.4.2.2), encoded by udp.
- Adenosine + Phosphate <=> Adenine + Alpha-D-Ribose 1-phosphate in the cytosol. Purine-nucleoside phosphorylase (Adenosine) (EC 2.4.2.1), encoded by deoD.
- Deoxyadenosine + Phosphate <=> 2-Deoxy-D-ribose 1-phosphate + Adenine in the cytosol. Purine-nucleoside phosphorylase (Deoxyadenosine) (EC 2.4.2.1), encoded by deoD.
- Deoxyuridine + Phosphate <=> 2-Deoxy-D-ribose 1-phosphate + Uracil in the cytosol. Deoxyuridine phosphorylase (EC 2.4.2.3, 2.4.2.1, 2.4.2.4, 2.4.2.2), encoded by deoA or deoD.
- Phosphate + Thymidine <=> 2-Deoxy-D-ribose 1-phosphate + Thymine in the cytosol. Thymidine phosphorylase (EC 2.4.2.4, 2.4.2.2), encoded by deoA.
- Deoxyguanosine + Phosphate <=> 2-Deoxy-D-ribose 1-phosphate + Guanine in the cytosol. Purine-nucleoside phosphorylase (Deoxyguanosine) (EC 2.4.2.1, 2.4.2.4), encoded by deoD.
- Deoxyinosine + Phosphate <=> 2-Deoxy-D-ribose 1-phosphate + Hypoxanthine in the cytosol. Purine-nucleoside phosphorylase (Deoxyinosine) (EC 2.4.2.1, 2.4.2.4), encoded by deoD.
- Hypoxanthine + 5-Phospho-alpha-D-ribose 1-diphosphate => IMP + Diphosphate in the cytosol. Hypoxanthine phosphoribosyltransferase (Hypoxanthine) (EC 2.4.2.8), encoded by gpt or hpt.
- H2O + IMP => Inosine + Phosphate in the cytosol. 5'-nucleotidase (IMP) (EC 3.1.3.5, 3.1.3.99), encoded by surE.
- H2O + Inosine => Hypoxanthine + D-Ribose in the cytosol. Inosine hydrolase (EC 3.2.2.8, 3.2.2.2, 3.2.2.1), encoded by rihC.
- Inosine + Phosphate <=> Hypoxanthine + Alpha-D-Ribose 1-phosphate in the cytosol. Purine-nucleoside phosphorylase (Inosine) (EC 2.4.2.15, 2.4.2.1), encoded by deoD.
- Guanosine + Phosphate <=> Guanine + Alpha-D-Ribose 1-phosphate in the cytosol. Purine-nucleoside phosphorylase (Guanosine) (EC 2.4.2.15, 2.4.2.1), encoded by deoD.
- Guanine + H2O + H+ => Ammonium + Xanthine in the cytosol. Guanine deaminase (EC 3.5.4.3), encoded by guaD.
- Guanine + 5-Phospho-alpha-D-ribose 1-diphosphate => GMP + Diphosphate in the cytosol. Guanine phosphoribosyltransferase (EC 2.4.2.8, 2.4.2.7, 2.4.2.22), encoded by gpt or hpt.
- ATP + GMP <=> ADP + GDP in the cytosol. Guanylate kinase (GMP:ATP) (EC 2.7.4.8), encoded by gmk.
- GMP + H2O => Guanosine + Phosphate in the cytosol. 5'-nucleotidase (GMP) (EC 3.1.3.5), encoded by surE.
- ATP + Guanosine => ADP + GMP + H+ in the cytosol. Guanosine kinase (EC 2.7.1.73), encoded by gsk.
- ATP + Inosine => ADP + H+ + IMP in the cytosol. Insosine kinase (EC 2.7.1.73), encoded by gsk.
- 5,6-dihydrouracil + NAD+ <=> H+ + NADH + Uracil in the cytosol. Dihydrouracil dehydrogenase (NAD) (EC 1.3.1.1), encoded by ECH74115_3279 and ECH74115_3278.
- H+ + NADH + O2 + Uracil => NAD+ + Ureidoacrylate peracid in the cytosol. Pyrimidine oxygenase, encoded by ECH74115_1249 and ECH74115_1244.
- H2O + Ureidoacrylate peracid => Carbamate + H+ + Peroxyaminoacrylate in the cytosol. Peroxyureidoacrylate hydrolase (EC 3.5.1.110), encoded by ECH74115_1248.
- Carbamate + 2 H+ => CO2 + Ammonium in the cytosol. Carbamate deaminase (EC 4.2.1.104, 3.5.1.110), spontaneous (no gene).
- NADH + Peroxyaminoacrylate => 3-Aminoacrylate + H2O + NAD+ in the cytosol. Peroxyaminoacrylate reductase, encoded by rutC.
- 3-Aminoacrylate + H2O + H+ => Malonate semialdehyde + Ammonium in the cytosol. 3-aminoacrylate hydrolase (EC 3.5.1.-), encoded by ECH74115_1246.
- H+ + Malonate semialdehyde + NADPH => 3-Hydroxypropanoate + NADP+ in the cytosol. Malonic semialdehyde reductase (EC 1.1.1.298, 1.1.1.-), encoded by ECH74115_1245 or ECH74115_2155.
- 5-Phospho-alpha-D-ribose 1-diphosphate + Uracil => Diphosphate + UMP in the cytosol. Uracil phosphoribosyltransferase (EC 2.4.2.9), encoded by upp.
- H2O + UMP => Phosphate + Uridine in the cytosol. 5'-nucleotidase (UMP) (EC 3.1.3.5), encoded by surE or yjjG.
- GTP + Uridine => GDP + H+ + UMP in the cytosol. Uridine kinase (GTP:Uridine) (EC 2.7.1.48), encoded by udk.
- ATP + UMP <=> ADP + UDP in the cytosol. UMP kinase (EC 2.7.4.4, 2.7.4.22, 2.7.4.14), encoded by cmk or pyrH.
- 2 ATP + H+ => P1,P4-Bis(5'-adenosyl) tetraphosphate + Diphosphate in the cytosol. Ap4A synthetase (EC 2.7.7), encoded by lysS.
- P1,P4-Bis(5'-adenosyl) tetraphosphate + H2O => 2 ADP + 2 H+ in the cytosol. Ap4A hydrolase (EC 3.6.1.41), encoded by ECH74115_0054.
- P1,P5-Bis(5'-adenosyl) pentaphosphate + H2O => ADP + ATP + 2 H+ in the cytosol. Ap5A hydrolase (EC 3.6.1.61), encoded by ECH74115_0054.
- CMP + H2O => Cytosine + Alpha-D-Ribose 5-phosphate in the cytosol. CMP nucleosidase (EC 3.2.2.10), no gene assigned.
- Cytosine + H2O + H+ => Ammonium + Uracil in the cytosol. Cytosine deaminase (EC 3.5.4.1), encoded by codA.
- ATP + H2O + H+ => ITP + Ammonium in the cytosol. ATP amine hydrolysis (spontaneous) (EC 3.5.4.17, 3.5.4.18), spontaneous (no gene).
- AMP + ITP <=> ADP + IDP in the cytosol. Adentylate kinase (ITP), encoded by adk.
- H2O + ITP => H+ + IDP + Phosphate in the cytosol. Nucleoside-triphosphatase (ITP) (EC 3.6.1.5), encoded by rsgA or ECH74115_5909.
- H2O + ITP => H+ + IMP + Diphosphate in the cytosol. Nucleoside triphosphate pyrophosphorylase (itp) (EC 3.6.1.8, 3.6.1.-, 3.6.1.9), encoded by rdgB.
- ATP + CMP <=> ADP + CDP in the cytosol. Cytidylate kinase (CMP) (EC 2.7.4.25, 2.7.4.14), encoded by cmk.
- ATP + CDP <=> ADP + CTP in the cytosol. Nucleoside-diphosphate kinase (ATP:CDP) (EC 2.7.4.6), encoded by ndk or adk.
- CTP + H2O => CDP + H+ + Phosphate in the cytosol. Nucleoside-triphosphatase (CTP) (EC 3.6.1.5, 3.6.1.15), encoded by rsgA.
- CDP + Reduced thioredoxin => DCDP + H2O + Oxidized thioredoxin in the cytosol. Ribonucleoside-diphosphate reductase (CDP) (EC 1.17.4.1), encoded by ((nrdA and nrdB) and trx) or ((nrdA and nrdB) and ECH74115_3819).
- ATP + DCMP <=> ADP + DCDP in the cytosol. Cytidylate kinase (dCMP) (EC 2.7.4.13, 2.7.4.14, 2.7.4.25), encoded by cmk.
- ATP + DCDP <=> ADP + DCTP in the cytosol. Nucleoside-diphosphate kinase (ATP:dCDP) (EC 2.7.4.6), encoded by adk or ndk.
- DCTP + H2O + H+ => DUTP + Ammonium in the cytosol. DCTP deaminase (EC 3.5.4.13), encoded by dcd.
- DUTP + H2O => DUMP + H+ + Diphosphate in the cytosol. DUTP diphosphatase (EC 3.6.1.-, 3.6.1.23, 3.6.1.9), encoded by dut or ECH74115_3392.
- DUMP + H2O => Deoxyuridine + Phosphate in the cytosol. 5'-nucleotidase (dUMP) (EC 3.1.3.5, 3.1.3.89), encoded by yfbR or surE or yjjG.
- ATP + Deoxyuridine => ADP + DUMP + H+ in the cytosol. Deoxyuridine kinase (ATP:Deoxyuridine) (EC 2.7.1.145, 2.7.1.21), encoded by tdk.
- DUMP + 5,10-Methylenetetrahydrofolate => 7,8-Dihydrofolate + DTMP in the cytosol. Thymidylate synthase (EC 2.1.1.45), encoded by thyA.
- ATP + DTMP <=> ADP + DTDP in the cytosol. DTMP kinase (EC 2.7.4.13, 2.7.4.12, 2.7.4.9), encoded by tmk.
- ATP + DTDP <=> ADP + DTTP in the cytosol. Nucleoside-diphosphate kinase (ATP:dTDP) (EC 2.7.4.6), encoded by adk or ndk.
- DTTP + H2O => DTMP + H+ + Diphosphate in the cytosol. Nucleoside triphosphate pyrophosphorylase (dttp) (EC 3.6.1.19, 3.6.1.9), encoded by ECH74115_4041 or ECH74115_3392.
- DTMP + H2O => Phosphate + Thymidine in the cytosol. 5'-nucleotidase (dTMP) (EC 3.1.3.35, 3.1.3.89, 3.1.3.5), encoded by yfbR or surE or yjjG.
- ATP + Thymidine => ADP + DTMP + H+ in the cytosol. Thymidine kinase (ATP:thymidine) (EC 2.7.1.145, 2.7.1.21), encoded by tdk.
- ATP + DUMP <=> ADP + DUDP in the cytosol. Uridylate kinase (dUMP) (EC 2.7.4.13, 2.7.4.4, 2.7.4.9), encoded by pyrH.
- ATP + DUDP <=> ADP + DUTP in the cytosol. Nucleoside-diphosphate kinase (ATP:dUDP) (EC 2.7.4.6), encoded by ndk or adk.
- DCTP + H2O => DCMP + H+ + Diphosphate in the cytosol. Nucleoside triphosphate pyrophosphorylase (dctp) (EC 3.6.1.9, 3.6.1.12, 3.6.1.65), encoded by ECH74115_4041 or ECH74115_3392 or nudG.
- DCMP + H2O => Deoxycytidine + Phosphate in the cytosol. 5'-nucleotidase (dCMP) (EC 3.1.3.5, 3.1.3.89), encoded by surE or yfbR.
- Deoxycytidine + H2O + H+ => Deoxyuridine + Ammonium in the cytosol. Deoxycytidine deaminase (EC 3.5.4.5), encoded by cdd.
- CDP + Glutaredoxin (reduced) => DCDP + Glutaredoxin (oxidized) + H2O in the cytosol. Ribonucleoside-diphosphate reductase (CDP) (glutaredoxin), encoded by (grxA and (nrdE and nrdF)) or (grxC and (nrdE and nrdF)) or (ECH74115_2366 and (nrdE and nrdF)) or (grxB and (nrdE and nrdF)).
- CTP + H2O => CMP + H+ + Diphosphate in the cytosol. Nucleoside triphosphate pyrophosphorylase (ctp) (EC 3.6.1.8, 3.6.1.9, 3.6.1.65), encoded by nudG or ECH74115_4041.
- CTP + 2 Flavodoxin reduced + 2 H+ => DCTP + 2 Flavodoxin semi oxidized + H2O in the cytosol. Ribonucleoside-triphosphate reductase (CTP) (flavodoxin), encoded by (fldA and fpr and nrdD and nrdG) or (fldB and fpr and nrdD and nrdG) or (fldA and nrdD) or (fldB and nrdD).
- P1,P4-Bis(5'-guanosyl) tetraphosphate + H2O => 2 GDP + 2 H+ in the cytosol. Gp4G hydrolase, encoded by ECH74115_0054.
- GTP + H2O + H+ => Ammonium + XTP in the cytosol. GTP amine hydrolysis (spontaneous), spontaneous (no gene).
- H2O + XTP => H+ + Phosphate + XDP in the cytosol. Nucleoside-triphosphatase (XTP) (EC 3.6.1), encoded by ECH74115_5909.
- H2O + XTP => H+ + Diphosphate + Xanthosine 5'-phosphate in the cytosol. Nucleoside triphosphate pyrophosphorylase (xtp) (EC 3.6.1.66, 3.6.1.-), encoded by rdgB.
- GTP => 3',5'-Cyclic GMP + Diphosphate in the cytosol. Guanylate cyclase (EC 4.6.1.2, 4.6.1.1), no gene assigned.
- 3',5'-Cyclic GMP + H2O => GMP + H+ in the cytosol. 3',5'-cyclic-nucleotide phosphodiesterase (EC 3.1.4.35, 3.1.4.17), encoded by dosP.
- ATP + GDP <=> ADP + GTP in the cytosol. Nucleoside-diphosphate kinase (ATP:GDP) (EC 2.7.4.6), encoded by adk or ndk.
- ATP + UDP <=> ADP + UTP in the cytosol. Nucleoside-diphosphate kinase (ATP:UDP) (EC 2.7.4.6), encoded by adk or ndk.
- H2O + UTP => H+ + Diphosphate + UMP in the cytosol. Nucleoside triphosphate pyrophosphorylase (utp) (EC 3.6.1.8, 3.6.1.9), encoded by ECH74115_4041.
- 2 Flavodoxin reduced + 2 H+ + UTP => DUTP + 2 Flavodoxin semi oxidized + H2O in the cytosol. Ribonucleoside-triphosphate reductase (UTP) (flavodoxin), encoded by (fldA and fpr and nrdD and nrdG) or (fldB and fpr and nrdD and nrdG) or (fldA and nrdD) or (fldB and nrdD).
- H2O + IMP => Inosine + Phosphate in the periplasm. 5'-nucleotidase (IMP) (EC 3.1.3.5, 3.1.3.99), encoded by ushA or ECH74115_5558.
- DIMP C10H12N4O7P + H2O => Deoxyinosine + Phosphate in the periplasm. 5'-nucleotidase (dIMP) (periplasm), encoded by ushA or ECH74115_5558.
- DUMP + H2O => Deoxyuridine + Phosphate in the periplasm. 5'-nucleotidase (dUMP) (EC 3.1.3.5, 3.1.3.89), encoded by ushA or ECH74115_5558.
- H2O + UMP => Phosphate + Uridine in the periplasm. 5'-nucleotidase (UMP) (EC 3.1.3.5), encoded by ushA or ECH74115_5558.
- DCMP + H2O => Deoxycytidine + Phosphate in the periplasm. 5'-nucleotidase (dCMP) (EC 3.1.3.5, 3.1.3.89), encoded by ushA or ECH74115_5558.
- CMP + H2O => Cytidine + Phosphate in the cytosol. 5'-nucleotidase (CMP) (EC 3.1.3.5, 3.1.3.91), encoded by surE.
- Cytidine + H2O + H+ => Ammonium + Uridine in the cytosol. Cytidine deaminase (EC 3.5.4.5), encoded by cdd.
- Cytidine + GTP => CMP + GDP + H+ in the cytosol. Cytidine kinase (GTP) (EC 2.7.1.48, 2.7.1.213), encoded by udk.
- CMP + H2O => Cytidine + Phosphate in the periplasm. 5'-nucleotidase (CMP) (EC 3.1.3.5, 3.1.3.91), encoded by ushA or ECH74115_5558.
- ATP + H+ + Nicotinate D-ribonucleotide <=> Deamino-NAD+ + Diphosphate in the cytosol. Nicotinate-nucleotide adenylyltransferase (EC 2.7.7.18, 2.7.7.1), encoded by nadD.
- DTMP + H2O => Phosphate + Thymidine in the periplasm. 5'-nucleotidase (dTMP) (EC 3.1.3.35, 3.1.3.89, 3.1.3.5), encoded by ushA or ECH74115_5558.
- DAMP + H2O => Deoxyadenosine + Phosphate in the periplasm. 5'-nucleotidase (dAMP) (EC 3.1.3.5, 3.1.3.89), encoded by ushA or ECH74115_5558.
- AMP + H2O => Adenosine + Phosphate in the cytosol. 5'-nucleotidase (AMP) (EC 3.1.3.5), encoded by surE.
- Adenosine + ATP => ADP + AMP + H+ in the cytosol. Adenosine kinase (EC 2.7.1.74, 2.7.1.20), encoded by adk.
- Adenosine + H2O + H+ => Inosine + Ammonium in the cytosol. Adenosine deaminase (EC 3.5.4.4), encoded by add.
- AMP + H2O => Adenosine + Phosphate in the periplasm. 5'-nucleotidase (AMP) (EC 3.1.3.5), encoded by ushA or ECH74115_5558.
- DGMP + H2O => Deoxyguanosine + Phosphate in the periplasm. 5'-nucleotidase (dGMP) (EC 3.1.3.5, 3.1.3.89), encoded by ushA or ECH74115_5558.
- GMP + H2O => Guanosine + Phosphate in the periplasm. 5'-nucleotidase (GMP) (EC 3.1.3.5), encoded by ushA or ECH74115_5558.
- GTP + H2O => GDP + H+ + Phosphate in the cytosol. Nucleoside-triphosphatase (GTP) (EC 3.6.1.5, 3.6.5.5, 3.6.1.15, 3.6.5.3, 3.6.5.1, 3.6.5.2, 3.6.5.6, 3.6.5.4), encoded by rsgA.
- GTP + H2O => GDP + H+ + Phosphate in the periplasm. Nucleoside-triphosphatase (GTP) (periplasm) (EC 3.6.1.5, 3.6.5.5, 3.6.1.15, 3.6.5.3, 3.6.5.1, 3.6.5.2, 3.6.5.6, 3.6.5.4), encoded by appA.
- GTP + H2O => GMP + H+ + Diphosphate in the cytosol. Nucleoside triphosphate pyrophosphorylase (gtp) (EC 3.6.1.8, 3.6.1.-, 3.6.1.9), encoded by mutT or ECH74115_4041.
- H2O + Xanthosine 5'-phosphate => Phosphate + Xanthosine in the periplasm. 5'-nucleotidase (XMP) (EC 3.1.3.5), encoded by ushA or ECH74115_5558.
- ATP + H2O => AMP + H+ + Diphosphate in the cytosol. Nucleoside triphosphate pyrophosphorylase (atp) (EC 3.6.1.8, 3.6.1.9), encoded by ECH74115_4041.
- GTP + H2O => Guanosine + Inorganic triphosphate in the cytosol. Nucleoside triphosphate tripolyhydrolase, encoded by dgt.
- Glutaredoxin (reduced) + UDP => DUDP + Glutaredoxin (oxidized) + H2O in the cytosol. Ribonucleoside-diphosphate reductase (UDP) (glutaredoxin), encoded by (grxA and (nrdE and nrdF)) or (grxB and (nrdE and nrdF)) or (grxC and (nrdE and nrdF)) or (ECH74115_2366 and (nrdE and nrdF)).
- ATP + 2 Flavodoxin reduced + 2 H+ => DATP + 2 Flavodoxin semi oxidized + H2O in the cytosol. Ribonucleoside-triphosphate reductase (ATP) (flavodoxin), encoded by (fldA and fpr and nrdD and nrdG) or (fldB and fpr and nrdD and nrdG) or (fldA and nrdD) or (fldB and nrdD).
- DATP + H2O + H+ => DITP(4-) + Ammonium in the cytosol. DATP amine hydrolysis (spontaneous), spontaneous (no gene).
- DITP(4-) + H2O => DIDP; 2'-deoxyinosine-5'-diphosphate(3-) + H+ + Phosphate in the cytosol. Nucleoside-triphosphatase (dITP), encoded by ECH74115_5909.
- DITP(4-) + H2O => DIMP C10H12N4O7P + H+ + Diphosphate in the cytosol. Nucleoside triphosphate pyrophosphorylase (ditp) (EC 3.6.1.66, 3.6.1.-), encoded by rdgB.
- DIMP C10H12N4O7P + H2O => Deoxyinosine + Phosphate in the cytosol. 5'-nucleotidase (dIMP), encoded by yfbR or surE.
- ATP + DADP <=> ADP + DATP in the cytosol. Nucleoside-diphosphate kinase (ATP:dADP) (EC 2.7.4.6), encoded by adk or ndk.
- DATP + H2O => DAMP + H+ + Diphosphate in the cytosol. Nucleoside triphosphate pyrophosphorylase (datp) (EC 3.6.1.19, 3.6.1.9), encoded by ECH74115_4041 or nudB.
- ATP + DAMP <=> ADP + DADP in the cytosol. Deoxyadenylate kinase (EC 2.7.4.11, 2.7.4.13, 2.7.4.3), encoded by adk.
- DAMP + H2O => Deoxyadenosine + Phosphate in the cytosol. 5'-nucleotidase (dAMP) (EC 3.1.3.5, 3.1.3.89), encoded by yfbR or surE.
- Deoxyadenosine + H2O + H+ => Deoxyinosine + Ammonium in the cytosol. Deoxyadenosine deaminase (EC 3.5.4.4), encoded by add.
- 2 Flavodoxin reduced + GTP + 2 H+ => DGTP + 2 Flavodoxin semi oxidized + H2O in the cytosol. Ribonucleoside-triphosphate reductase (GTP) (flavodoxin), encoded by (fldA and fpr and nrdD and nrdG) or (fldB and fpr and nrdD and nrdG) or (fldA and nrdD) or (fldB and nrdD).
- ATP + DGDP <=> ADP + DGTP in the cytosol. Nucleoside-diphosphate kinase (ATP:dGDP) (EC 2.7.4.6), encoded by adk or ndk.
- DGTP + H2O => DGMP + H+ + Diphosphate in the cytosol. Nucleoside triphosphate pyrophosphorylase (dgtp) (EC 3.6.1.-, 3.6.1.19, 3.6.1.9), encoded by mutT or ECH74115_4041.
- ATP + DGMP <=> ADP + DGDP in the cytosol. Deoxyguanylate kinase (dGMP:ATP) (EC 2.7.4.13, 2.7.4.12, 2.7.4.8), encoded by gmk.
- DGMP + H2O => Deoxyguanosine + Phosphate in the cytosol. 5'-nucleotidase (dGMP) (EC 3.1.3.5, 3.1.3.89), encoded by yfbR or surE.
- DGTP + H2O => Deoxyguanosine + Inorganic triphosphate in the cytosol. Nucleoside triphosphate tripolyhydrolase (EC 3.1.5.1), encoded by dgt.
- ADP + Reduced thioredoxin => DADP + H2O + Oxidized thioredoxin in the cytosol. Ribonucleoside-diphosphate reductase (ADP) (EC 1.17.4.1), encoded by ((nrdA and nrdB) and ECH74115_3819) or ((nrdA and nrdB) and trx).
- ADP + Glutaredoxin (reduced) => DADP + Glutaredoxin (oxidized) + H2O in the cytosol. Ribonucleoside-diphosphate reductase (ADP) (glutaredoxin), encoded by (grxB and (nrdE and nrdF)) or (grxC and (nrdE and nrdF)) or (ECH74115_2366 and (nrdE and nrdF)) or (grxA and (nrdE and nrdF)).
- GDP + Reduced thioredoxin => DGDP + H2O + Oxidized thioredoxin in the cytosol. Ribonucleoside-diphosphate reductase (GDP) (EC 1.17.4.1), encoded by ((nrdA and nrdB) and trx) or ((nrdA and nrdB) and ECH74115_3819).
- GDP + Glutaredoxin (reduced) => DGDP + Glutaredoxin (oxidized) + H2O in the cytosol. Ribonucleoside-diphosphate reductase (GDP) (glutaredoxin), encoded by (grxA and (nrdE and nrdF)) or (grxC and (nrdE and nrdF)) or (grxB and (nrdE and nrdF)) or (ECH74115_2366 and (nrdE and nrdF)).
- Reduced thioredoxin + UDP => DUDP + H2O + Oxidized thioredoxin in the cytosol. Ribonucleoside-diphosphate reductase (UDP) (EC 1.17.4.1), encoded by ((nrdA and nrdB) and trx) or ((nrdA and nrdB) and ECH74115_3819).

Genes: cpdB, ECH74115_1246, adk, cyaA, nudE, ECH74115_4348, apt, add, ade, amn, ECH74115_0054, lysS, dcd, cdd, udk, gmk, cmk, tmk, ECH74115_3279, ECH74115_3278, tdk, deoA, deoD, dut, ECH74115_3392, codA, gsk, xdhA, xdhB, xdhC, gpt, hpt, rihC, guaD, ECH74115_1245, ECH74115_2155, ndk, surE, ushA, ECH74115_5558, yfbR, yjjG, nadD, rsgA, ECH74115_5909, appA, mutT, ECH74115_4041, rdgB, nudG, nudB, dgt, dosP, rutC, udp, ECH74115_1249, ECH74115_1244, grxA, nrdE, nrdF, grxB, grxC, ECH74115_2366, fldA, fpr, nrdD, nrdG, fldB, nrdA, nrdB, ECH74115_3819, trx, thyA, pyrH, upp, ECH74115_1248, xapA